Target: TSKS
Organism: Homo sapiens
Identifier: Q9UJT2
Protein name: Testis-specific serine kinase substrate

Regulation collected from pathway and interaction resources:
TSSK2 (Testis-specific serine/threonine-protein kinase 2) acts on TSKS [HINT, HPRD, HuRI, IntAct, Lit-BM-17, PhosphoPoint, SPIKE; PMID 15044604, 18533145, 32296183]
Binding partners, no direction known: ABL1 [DOMINO, SPIKE; PMID 17474147]; FYN [DOMINO, SPIKE; PMID 17474147]

Intercellular roles and location: intracellular